# UDP-glucuronate beta-D-glucuronosyltransferase
KEGG reaction R07106

## Equation
Trichloroethanol + UDP-glucuronate <=> Trichloroethanol glucuronide + UDP

## Compounds
UDP (C00015, C9H14N2O12P2)
UDP-glucuronate (C00167, C15H22N2O18P2)
Trichloroethanol (C07490, C2H3Cl3O)
Trichloroethanol glucuronide (C14869, C8H11Cl3O7)

## Substrate-product pairs
UDP / UDP-glucuronate (RC00005)
Trichloroethanol / Trichloroethanol glucuronide (RC00059)

## Pathways
Metabolism of xenobiotics by cytochrome P450 (map00980)

## Enzymes
glucuronosyltransferase (EC 2.4.1.17)

## Orthologs
glucuronosyltransferase (UGT, K00699): human UGT2B11, UGT2A1, UGT2B28, UGT1A10, UGT1A8, UGT1A7, UGT1A6, UGT1A5, UGT1A9, UGT1A4, UGT1A1, UGT1A3, UGT2A2, UGT2B4, UGT2B7, UGT2B10, UGT2B15, UGT2B17, UGT2A3
